AZD1283
Type: synthetic organic

Targets:
1. P2Y12 receptor [P2RY12] (antagonist, selective; pKi 8.0; human; PMID 24670650, 24215345)
2. P2Y12 receptor [P2RY12] (antagonist, selective; pIC50 8.5; human; PMID 24784220)